Organism: Gardnerella vaginalis 409-05
Source: RegPrecise 3
Regulator type: Transcription factor
Regulation mode: repressor
Size: 6 genes in 2 operons
Method: comparative genomics reconstruction; positions are relative to the first gene's start codon

Regulated operons:
Operon nrdH-nrdI-nrdE-nrdF
  Sites: TAACTATATATAGTGT at -129 (score 4.1); CCACTATAAATAGTGC at -97 (score 4.5)
  nrdH (HMPREF0424_0179): Glutaredoxin-like protein NrdH, required for reduction of Ribonucleotide reductase class Ib
  nrdI (HMPREF0424_0178): Ribonucleotide reduction protein NrdI
  nrdE (HMPREF0424_0177): Ribonucleotide reductase of class Ib (aerobic), alpha subunit (EC 1.17.4.1)
  nrdF (HMPREF0424_0176): Ribonucleotide reductase of class Ib (aerobic), beta subunit (EC 1.17.4.1)
Operon nrdD-nrdG
  Sites: TCACTATATATAGGTG at -148 (score 4.1); GCCCTAGATATTGTGC at -116 (score 4.7)
  nrdD (HMPREF0424_1125): Ribonucleotide reductase of class III (anaerobic), large subunit (EC 1.17.4.2)
  nrdG (HMPREF0424_1124): Ribonucleotide reductase of class III (anaerobic), activating protein (EC 1.97.1.4)

Regulon: NrdR regulon
Biological process: Deoxyribonucleotide biosynthesis
Effector: Deoxyribonucleotides
Regulator family: NrdR
Regulator locus tag: HMPREF0424_0575
Regulog: NrdR - Bifidobacteriaceae
